Organism: Mus musculus

Receptors in cell-cell communication lists:
Hsp90b1 (Endoplasmin): listed by Ding 2016; most lists have ligand and receptor the other way round
Hspa4 (Heat shock 70 kDa protein 4): listed by Ding 2016
Hspd1 (60 kDa heat shock protein, mitochondrial): listed by Ding 2016

Ligand: Tlr2
Protein name: Toll-like receptor 2